Organism: Rattus norvegicus
Source: CORUM 5.0

Subunits:
1. Atp5f1a
2. Atp5f1b
3. Atp5f1c
4. Atp5f1d
5. Atp5f1e
6. Atp5if1
7. Atp5mc1
8. Atp5me
9. Atp5mf
10. Atp5mg
11. Atp5pb
12. Atp5pd
13. Atp5pf
14. Mt-atp6
15. Mt-atp8

Complex: F0F1 ATP synthase, mitochondrial